Organism: Shewanella sp. (strain MR-7)

Sub-pathway: agmatine from L-arginine
Step 1 of 1: Biosynthetic arginine decarboxylase, gene speA (Shewmr7_1632), UniProt Q0HW78, EC 4.1.1.19
  L-arginine + H(+) = agmatine + CO2 [RHEA:17641]
  Cofactors: Mg(2+), pyridoxal 5'-phosphate
  Evidence for the pathway: by sequence model

Pathway: agmatine biosynthesis (amine and polyamine biosynthesis) in Shewanella sp. (strain MR-7).
